MIR185 (microRNA 185)
Signalling relations curated in SPIKE. Organism: Homo sapiens.

Downstream: MIR185 inhibits (-) HMGA2. quantitative RT-PCR [Takahashi 2009, PMID 19688090]
Downstream: MIR185 inhibits (-) CORO2B. quantitative RT-PCR [Takahashi 2009, PMID 19688090]
Downstream: MIR185 inhibits (-) CDK6. quantitative RT-PCR [Takahashi 2009, PMID 19688090]
Downstream: MIR185 inhibits (-) CCNE1. quantitative RT-PCR [Takahashi 2009, PMID 19688090]
Downstream: MIR185 inhibits (-) AKT1. quantitative RT-PCR [Takahashi 2009, PMID 19688090]